Organism: Homo sapiens

Regulation collected from pathway and interaction resources:
1. FOXP3 (Forkhead box protein P3) regulates transcription of [this gene product] [HTRIdb; PMID 20554955]

Intercellular roles and location: cell surface, intracellular, ion channel, plasma membrane, transmembrane, transporter
NetPath pathways: Thymic stromal lymphopoietin (TSLP)

Target: TMEM63A
Identifier: O94886
Protein name: Mechanosensitive cation channel TMEM63A